CellML model: land_2012

Publication: PMID 22615436

Component intracellular_ion_concentrations
  mtime = (time - 167 * floor(time / 167)) / 1
  Ca = {0.207 + (-0.002) * (mtime - 0) if mtime <= 5; 0.199 + (-0.002) * (mtime - 5) if mtime <= 10; 0.19 + 0.005 * (mtime - 10) if mtime <= 15; 0.214 + 0.002 * (mtime - 15) if mtime <= 20; 0.222 + 0.016 * (mtime - 20) if mtime <= 25; 0.3 + 0.015 * (mtime - 25) if mtime <= 30; 0.375 + 0.008 * (mtime - 30) if mtime <= 35; 0.413 + 0.001 * (mtime - 35) if mtime <= 40; 0.417 + 0.003 * (mtime - 40) if mtime <= 45; 0.433 + 0.003 * (mtime - 45) if mtime <= 50; 0.449 + (-0.001) * (mtime - 50) if mtime <= 55; 0.446 + (-0.009) * (mtime - 55) if mtime <= 60; 0.401 + 0.003 * (mtime - 60) if mtime <= 65; 0.418 + (-0.008) * (mtime - 65) if mtime <= 70; 0.38 + 0.001 * (mtime - 70) if mtime <= 75; 0.387 + (-0) * (mtime - 75) if mtime <= 80; 0.385 + (-0.003) * (mtime - 80) if mtime <= 85; 0.372 + (-0.003) * (mtime - 85) if mtime <= 90; 0.355 + (-0.002) * (mtime - 90) if mtime <= 95; 0.343 + (-0) * (mtime - 95) if mtime <= 100; 0.342 + (-0.004) * (mtime - 100) if mtime <= 105; 0.321 + (-0.001) * (mtime - 105) if mtime <= 110; 0.314 + (-0.002) * (mtime - 110) if mtime <= 115; 0.302 + (-0.002) * (mtime - 115) if mtime <= 120; 0.291 + (-0.004) * (mtime - 120) if mtime <= 125; 0.271 + (-0.003) * (mtime - 125) if mtime <= 130; 0.256 + 0.002 * (mtime - 130) if mtime <= 135; 0.267 + (-0.004) * (mtime - 135) if mtime <= 140; 0.245 + 0.001 * (mtime - 140) if mtime <= 145; 0.249 + (-0.002) * (mtime - 145) if mtime <= 150; 0.241 + (-0.001) * (mtime - 150) if mtime <= 155; 0.234 + (-0.005) * (mtime - 155) if mtime <= 160; otherwise 0.207}
  Ca_beta = {0.16 + 0.011 * (mtime - 0) if mtime <= 5; 0.216 + 0.016 * (mtime - 5) if mtime <= 10; 0.296 + 0.02 * (mtime - 10) if mtime <= 15; 0.397 + 0.016 * (mtime - 15) if mtime <= 20; 0.477 + 0.033 * (mtime - 20) if mtime <= 25; 0.64 + 0.006 * (mtime - 25) if mtime <= 30; 0.671 + 0.022 * (mtime - 30) if mtime <= 35; 0.782 + 0.004 * (mtime - 35) if mtime <= 40; 0.803 + 0.004 * (mtime - 40) if mtime <= 45; 0.825 + 0.014 * (mtime - 45) if mtime <= 50; 0.893 + (-0.017) * (mtime - 50) if mtime <= 55; 0.81 + 0.013 * (mtime - 55) if mtime <= 60; 0.877 + (-0.006) * (mtime - 60) if mtime <= 65; 0.849 + 0 * (mtime - 65) if mtime <= 70; 0.851 + (-0.014) * (mtime - 70) if mtime <= 75; 0.783 + 0.008 * (mtime - 75) if mtime <= 80; 0.821 + (-0.012) * (mtime - 80) if mtime <= 85; 0.763 + (-0.009) * (mtime - 85) if mtime <= 90; 0.718 + (-0.004) * (mtime - 90) if mtime <= 95; 0.696 + (-0.016) * (mtime - 95) if mtime <= 100; 0.618 + (-0.008) * (mtime - 100) if mtime <= 105; 0.579 + (-0.011) * (mtime - 105) if mtime <= 110; 0.522 + (-0.012) * (mtime - 110) if mtime <= 115; 0.463 + (-0.005) * (mtime - 115) if mtime <= 120; 0.44 + (-0.014) * (mtime - 120) if mtime <= 125; 0.37 + (-0.006) * (mtime - 125) if mtime <= 130; 0.34 + (-0.01) * (mtime - 130) if mtime <= 135; 0.292 + (-0.015) * (mtime - 135) if mtime <= 140; 0.218 + (-0.001) * (mtime - 140) if mtime <= 145; 0.212 + (-0.007) * (mtime - 145) if mtime <= 150; 0.179 + (-0.003) * (mtime - 150) if mtime <= 155; 0.163 + (-0.003) * (mtime - 155) if mtime <= 160; 0.149 + 0.002 * (mtime - 160) if mtime <= 165; otherwise 0.16}
Component crossbridges
  values: xb = 0.00046, k_xb = 0.02 per ms, nperm = 5, perm50 = 0.35
  permtot = sqrt((TRPN / perm50)^nperm)
  d(xb)/dtime = k_xb * (permtot * (1 - xb) - 1 / permtot * xb)
Component troponin
  values: TRPN = 0.0752, beta_z = 0.5, Ca_50ref = 1.1 uM, beta_1 = -1.5, k_off = 0.1 per ms, n_TRPN = 2
  Ca_i = Ca + beta_z * (Ca_beta - Ca)
  Ca_50 = Ca_50ref * (1 + beta_1 * (lambda_m - 1))
  d(TRPN)/dtime = k_off * ((Ca_i / Ca_50)^n_TRPN * (1 - TRPN) - TRPN)
Component Myofilaments
  lambda = 1
  dlambdadt = 0
Component filament_overlap
  values: beta_0 = 1.65
  lambda_m = {1.2 if lambda > 1.2; otherwise lambda}
  lambda_s = {0.87 if lambda_m >= 0.87; otherwise lambda_m}
  overlap = 1 + beta_0 * (lambda_m + lambda_s - 1.87)
Component isometric_tension
  values: T_ref = 120 kPa
  T_0 = T_ref * xb * overlap
Component dynamic_stiffness
  values: a = 0.35, Q_1 = 0, Q_2 = 0, A_1 = -29, A_2 = 116, alpha_1 = 0.1 per ms, alpha_2 = 0.5 per ms
  Q = Q_1 + Q_2
  Tension = {T_0 * (a * Q + 1) / (1 - Q) if Q < 0; otherwise T_0 * (1 + (a + 2) * Q) / (1 + Q)}
  d(Q_1)/dtime = A_1 * dlambdadt - alpha_1 * Q_1
  d(Q_2)/dtime = A_2 * dlambdadt - alpha_2 * Q_2